MNXR168128: reaction in the MetaNetX namespace

Reaction: 2 Fe(II)-[cytochrome b5] + (6Z,9Z,12Z)-octadecatrienoyl-CoA + O2 = 2 Fe(III)-[cytochrome b5] + (6Z,9Z,12Z,15Z)-octadecatetraenoyl-CoA + 2 H2O
Not balanced or not checked.

The same reaction in each source database:
- Rhea 42180: (6Z,9Z,12Z)-octadecatrienoyl-CoA + 2 Fe(II)-[cytochrome b5] + O2 + 2 H(+) = (6Z,9Z,12Z,15Z)-octadecatetraenoyl-CoA + 2 Fe(III)-[cytochrome b5] + 2 H2O
